Curated chemical-gene interactions, Comparative Toxicogenomics Database
Organism: Homo sapiens

The compound binds to protein:
- A2M, ALB, TF (PMID 16773208)

The compound results in decreased activity of protein:
- PARP1 (PMID 21370912)

Interactions in context:
- the compound inhibits the reaction [Zinc binds to PARP1 protein] (PMID 21370912)
- the compound promotes the reaction [Ruthenium binds to PARP1 protein] (PMID 21370912)

Compound: imidazolium-bis(imidazole)dimethylsulfoxideimidazotetrachlororuthenate(III) (MeSH C113661)
